Pathway: beta-zeacarotene biosynthesis
Organism: Solanum lycopersicum (Tomato) (Lycopersicon esculentum)

Class: Carotenoid biosynthesis

Member: Lycopene beta cyclase, chloroplastic, gene LCY1, UniProt Q43503, EC 5.5.1.19
  a carotenoid psi-end derivative = a carotenoid beta-end derivative [RHEA:55620] PMID:8624411
  Location: Plastid, chloroplast
